potassium chromate(VI)
Sus scrofa, Comparative Toxicogenomics Database, MeSH C027373

Potassium chromate(VI) results in decreased activity of protein:
- GAPDH (PMID 26582256)

Effects on cell and tissue processes:
- 1-Methyl-3-isobutylxanthine inhibits the reaction [potassium chromate(VI) results in decreased activation of protein kinase A activity], in Spermatozoa (PMID 26582256)
- Bucladesine inhibits the reaction [potassium chromate(VI) results in decreased activation of protein kinase A activity], in Spermatozoa (PMID 26582256)
- potassium chromate(VI) results in decreased activation of protein kinase A activity, in Spermatozoa (PMID 26582256)
- potassium chromate(VI) affects cAMP biosynthetic process, in Spermatozoa (PMID 26582256)
- 1-Methyl-3-isobutylxanthine inhibits the reaction [potassium chromate(VI) results in decreased peptidyl-tyrosine phosphorylation], in Spermatozoa (PMID 26582256)
- Bucladesine inhibits the reaction [potassium chromate(VI) results in decreased peptidyl-tyrosine phosphorylation], in Spermatozoa (PMID 26582256)
- potassium chromate(VI) results in decreased peptidyl-tyrosine phosphorylation, in Spermatozoa (PMID 26582256)
- potassium chromate(VI) results in decreased positive regulation of ATP biosynthetic process, in Spermatozoa (PMID 26582256)
- potassium chromate(VI) results in decreased positive regulation of flagellated sperm motility, in Spermatozoa (PMID 26582256)
- potassium chromate(VI) results in decreased positive regulation of mitochondrial membrane potential, in Spermatozoa (PMID 26582256)
